A lipid-related gene of Mus musculus (LIPID MAPS Proteome Database).

EC Number: 5.1.99.1
Catalytic Activity: (R)-methylmalonyl-CoA = (S)-methylmalonyl-CoA.
Similarity: Belongs to the glyoxalase I family. {ECO:0000305}.
Subcellular Location: Mitochondrion {ECO:0000305}.
KEGG pathways: Carbon metabolism; Glyoxylate and dicarboxylate metabolism
BioCyc pathways: isoleucine degradation
Reactome pathways: Propionyl-CoA catabolism
GO function: metal ion binding (IEA); methylmalonyl-CoA epimerase activity (IEA)
GO process: L-methylmalonyl-CoA metabolic process (IEA)
GO component: mitochondrion (IDA)
Domains: Glyoxalase/Bleomycin resistance protein/Dihydroxybiphenyl dioxygenase; Methylmalonyl-CoA epimerase

Name of this entry: Mcee, methylmalonyl CoA epimerase (Mus musculus).